Candidate Homo sapiens genes, from OCR of the figure and alias matching: DRAM1, ATG16L2, AFF1, DHCR7, ICAM3, C4B, TCF7, PLD2, SMG7, ATG5, PPP2CA, FCGR2B, CR2, IL10, TET3, PRKCB, NCF2, CSK, MTOR, CD4, RASGRP3, CD2AP, LYN, ITGAM, TLR7, TFRC, TYK2, RAB4A, IFIH1, WDFY4, IL12A, BLK, TNFSF4, PTPN22, ESRRG, DNASE1, IRF7, JAZF1, MSH5, STAT4, PRDM1, ELF1, BANK1, SH2B3, IKZF1, UBE2L3, TNFAIP3, GPR19, TNIP1, IKZF2, PRPS2, XKR6, TREX1, KIF3A, FKBP1A, RPTOR, ATG16L1, ATG12, RICTOR, FCGR2A, PRKCA, IRF8, NMNAT2, IKZF3, SLC15A4

Caption: Interactome of lupus susceptibility genes, constructed using Strings software (version 9.0; http://string-db.org) via evidence‐based protein–protein interactions. A, Panel of imputed genes linked to the pathogenesis of systemic lupus erythematosus via polymorphic genetic markers or functionally relevant mutations. B, Panel of imputed genes (expanded from the panel in A) based on evidence allowing for inclusion of 10 additional interactors, appearing to center around the mechanistic target of rapamycin–autophagy pathway.
Paper: Review: Metabolic Control of Immune System Activation in Rheumatic Diseases. Andras Perl. Arthritis Rheumatol. 2017 Dec;69(12):2259-2270. PMC5711528, F2
Pathway figure: Interactome of lupus susceptibility genes, constructed using Strings software (version 9.0; http://string-db.org) via evidence‐based protein–protein interactions
